# XapR regulon

Organism: Escherichia coli K-12 MG1655
Source: RegulonDB 14.5
Regulator type: transcription factor
Targets: 2 genes (2 activated, 0 repressed, 0 both)
Sequences: binding site in capitals, flanks in lower case

XapR, "xanthosine phosphorylase regulator," activates transcription of genes involved in xanthosine metabolism when xanthosine is present. Deoxyinosine can also induce XapR activity, although not to the same extent as xanthosine . XapR, which belongs to the LysR family of transcriptional regulators , has a DNA-binding site in the N-terminal domain and a signal-recognition site separated in two regions in the amino acid sequence. In the three-dimensional structure of an XapR homolog (CysB from Klebsiella aerogenes), these two regions appear close to each other, forming one signal-binding site. XapR is homologous to AlsR; they show 68% of identity in an amino-terminal region of 60 amino acids . A xapR mutant can not grow on xanthosine . The xapR gene is located downstream of the genes it regulates and in the same direction, but in an independent transcription unit that appears to be expressed constitutively .

Regulated transcription units and genes:
- xapAB (promoter xapAp2, sigma38): xapA, xanthosine phosphorylase; xapB, xanthosine:H+ symporter XapB
    activator when bound to xanthosine, site aatgcgtgagAAAAGTGTATTGGtaagagccgg at -39.0 from the transcription start; weak evidence (a person inferred or reviewed a computer inference of sequence function based on similarity to a consensus sequence.; gene expression analysis). PMID 10400599, 7559336
    activator when bound to xanthosine, site ggaattaataTCGCCAATACAGTttttaccgtg at -119.0 from the transcription start; weak evidence (a person inferred or reviewed a computer inference of sequence function based on similarity to a consensus sequence.; gene expression analysis). PMID 10400599, 7559336
- xapAB (promoter xapAp, sigma70): xapA, xanthosine phosphorylase; xapB, xanthosine:H+ symporter XapB
    activator when bound to xanthosine, site ggaattaataTCGCCAATACAGTttttaccgtg at -119.0 from the transcription start; weak evidence (a person inferred or reviewed a computer inference of sequence function based on similarity to a consensus sequence.; gene expression analysis). PMID 10400599, 7559336
    activator when bound to xanthosine, site aatgcgtgagAAAAGTGTATTGGtaagagccgg at -39.0 from the transcription start; weak evidence (a person inferred or reviewed a computer inference of sequence function based on similarity to a consensus sequence.; gene expression analysis). PMID 10400599, 7559336

Encoded by: xapR
Also called: YfeB; PndR; XapR
Active forms: XapR-xanthosine DNA-binding transcriptional activator
Effectors that activate it: xanthosine
